Organism: Sphyraena lucasana (Lucas barracuda)

Sub-pathway: (S)-lactate from pyruvate
Step 1 of 1: L-lactate dehydrogenase A chain, gene ldha, UniProt O13278, EC 1.1.1.27
  (S)-lactate + NAD(+) <=> pyruvate + NADH + H(+) [RHEA:23444]
  Location: Cytoplasm
  Function: Interconverts simultaneously and stereospecifically pyruvate and lactate with concomitant interconversion of NADH and NAD(+).
  Evidence for the pathway: by similarity

Pathway: pyruvate fermentation to lactate (fermentation) in Sphyraena lucasana (Lucas barracuda).
